Reaction: O2 + 4-Hydroxyphenyl propionic acid <-> H2O + 3,4-Dihydroxyphenyl propionic acid (SABIO-RK)
MetaNetX Reaction: MNXR130690

Agaricus bisporus: monophenol monooxygenase (EC 1.14.18.1).
  O2 + 4-Hydroxyphenyl propionic acid => H2O + 3,4-Dihydroxyphenyl propionic acid; rate law Michaelis-Menten; pH 6.8, 25 °C; Km(4-Hydroxyphenyl propionic acid) 0.00044 ± 1e-05 M, kcat/Km(4-Hydroxyphenyl propionic acid) 1.52e+05 ± 1e+04 M^-1 s^-1, concentration(unknown compound) 3.8e-09 M, Vmax 2.533e-07 ± 1.833e-08 M s^-1, kcat 66.7 ± 2.7 s^-1